Relations of Homo sapiens MUC5AC in Comparative Toxicogenomics Database, through Pathway Commons
This database curates links between chemicals and genes. Its gene-to-gene pairs are inferred by rule, often only because both genes are linked to the same chemical, so the cited papers may not show a direct effect.

MUC5AC has its expression controlled by ADAM17 [PMID 15531749]; AHR [PMID 20709182, 33421718]; ALB [PMID 30953400]; BMP4 [PMID 35267148]; CREB1 [PMID 33421718]; EGF; EGFR [PMID 15531749]; EGR1 [PMID 29787794]; ELANE; FGF10 [PMID 35267148]; FGF7 [PMID 35267148]; HIF1A [PMID 21544845]; IL13; IL1B; JUN [PMID 29787794]; MAPK1 [PMID 33421718]; MAPK3 [PMID 33421718]; MAPK8 [PMID 25177032]; MIR218-2 [PMID 28864214]; MMP14 [PMID 19661247]; MMP9 [PMID 15531749]; PI3 [PMID 21419012]; SLC26A9 [PMID 35072516]; TIMP3 [PMID 15531749]; TLR2 [PMID 30935901].
MUC5AC has its expression controlled by TLR4 [PMID 30935901]; TLR6 [PMID 30935901]; TNFRSF1A [PMID 28864214]; TP53 [PMID 35072516].
MUC5AC has its state changed by ABCC2 [PMID 29681089, 29787794]; ABL1 [PMID 16849647, 29452068]; AGTR1 [PMID 26599707, 29787794]; APP [PMID 29787794, 33971107]; BCR [PMID 16849647, 29452068]; BICD1 [PMID 29787794, 31846791]; CAT [PMID 29787794, 30477822]; CDH13 [PMID 29787794, 30476760]; CYP1A1 [PMID 29627601, 29681089, 29787794]; CYP1A2 [PMID 20707407, 29681089, 29787794, 30904571, 36442682]; CYP1B1 [PMID 30904571, 36442682]; CYP2B6 [PMID 29681089, 29787794]; CYP2C19 [PMID 29681089, 29787794, 30204913, 30500380]; CYP2D6 [PMID 29681089, 29787794]; CYP3A4 [PMID 30204913, 30500380]; EGF; EGR1 [PMID 29787794]; GEMIN4 [PMID 29787794]; GRB14 [PMID 27281273, 29787794]; GSTP1 [PMID 22228263, 24117884, 29787794, 30477822]; HRH2 [PMID 29452068]; IL1F10 [PMID 29787794, 31846791]; IL1RN [PMID 29787794, 31846791]; IL6 [PMID 25133672, 26911440, 29787794]; JUN [PMID 29787794].
MUC5AC has its state changed by KCNQ1 [PMID 27281273, 29787794]; MIR149 [PMID 29787794, 34331613]; MPO [PMID 26262998, 30204913]; NAT2 [PMID 29681089, 29787794]; PRKAA2 [PMID 29753072, 29787794]; PSEN1 [PMID 29787794, 33971107]; PTPRD [PMID 27281273, 29787794]; SLC13A2 [PMID 12826022, 22566028]; SLC13A5 [PMID 22566028, 30054523]; SLCO1B1 [PMID 29681089, 29787794]; SLCO1B3 [PMID 29681089, 29787794]; SMOX [PMID 23707493, 30204913]; SOD2 [PMID 29787794, 30477822]; TAB2 [PMID 29787794]; TRPV1 [PMID 26599707, 29787794]; UBE2E2 [PMID 27281273, 29787794]; VPS26A [PMID 27281273, 29787794]; XPC [PMID 26655675, 29787794].
MUC5AC is affected by 1,1,1-Trichloro-2-(o-chlorophenyl)-2-(p-chlorophenyl)ethane [PMID 34167450]; 2,2',4,4'-Tetrabromodiphenyl ether [PMID 31622892]; 2,3,7,8-tetrachlorodibenzodioxine [PMID 19372248, 20971882]; 2-(2-amino-3-methoxyphenyl)chromen-4-one [PMID 10640773, 15531749, 20971882, 21544845, 22766066, 34167450]; 8'-apo-beta,psi-caroten-8'-al [PMID 17034753]; 9-cis-retinoic acid [PMID 17034753]; Arsenic [PMID 36861143]; Atractylodin [PMID 34152691]; CHIR 99021 [PMID 35267148]; Fidarestat [PMID 21203431]; LY294002 [PMID 21544845, 34167450]; N(alpha)-methyl-L-tryptophan [PMID 31054353]; N-acetyl-L-cysteine [PMID 10640773, 20709182, 25177032, 31622892, 33421718]; N-benzyloxycarbonyl-L-leucyl-L-leucyl-L-leucinal [PMID 22766066]; Niflumic acid [PMID 17622767]; Nivalenol [PMID 24496642]; Resveratrol [PMID 20709182, 26549244, 33421718]; S-(1,2-dichlorovinyl)-L-cysteine [PMID 35811015]; SB 203580 [PMID 20971882, 22766066, 30935901, 34167450]; Selenium [PMID 17512462]; StemRegenin 1 [PMID 33421718]; U0126 [PMID 33421718]; Vanadium [PMID 10637131]; acrolein [PMID 15531749, 18006877, 19464576, 19661247, 20359552, 30204913]; afatinib [PMID 31944254].
MUC5AC is affected by aflatoxin B1 [PMID 21641981, 30157460]; aflatoxin M1 [PMID 30904571]; alizarin [PMID 33421718]; all-trans-4-hydroxyretinoic acid [PMID 10953040]; all-trans-4-oxoretinoic acid [PMID 17034753]; all-trans-4-oxoretinol [PMID 17034753]; all-trans-retinoic acid [PMID 17034753, 32201329, 35267148]; all-trans-retinol [PMID 17034753]; allyl isothiocyanate [PMID 31944254]; amitrole [PMID 17512462]; anthra[1,9-cd]pyrazol-6(2H)-one [PMID 21544845, 22766066, 25177032, 30935901, 31944254, 34167450]; benzo[a]pyrene [PMID 20709182, 29787794, 33421718]; benzo[b]fluoranthene [PMID 29787794]; beta-carotene [PMID 17034753]; bleomycin A2 [PMID 18684396, 26093215]; butanal [PMID 26079696]; cadmium dichloride [PMID 30572105]; capsaicin [PMID 22566028]; capsazepine [PMID 22566028]; ceric oxide [PMID 29792201]; chlorphenamine [PMID 17622767]; citric acid [PMID 22566028]; coniferyl aldehyde [PMID 31944254]; curcumin [PMID 34167450]; decabromodiphenyl ether [PMID 31622892].
MUC5AC is affected by deoxynivalenol [PMID 24496642]; desferrioxamine B [PMID 11919081]; dihydroxyacetone [PMID 30959092]; dimethyl sulfoxide [PMID 10640773]; ethyl methanesulfonate [PMID 23649840]; euxanthone [PMID 34655103]; fluoranthene [PMID 29787794]; formaldehyde [PMID 23649840]; fumonisin B1 [PMID 24496642]; gefitinib [PMID 21544845]; glycyrrhizinic acid [PMID 29452068]; gold molecular entity [PMID 34973136]; histamine [PMID 17622767, 29452068]; hydrogen peroxide [PMID 10640773, 33421718]; kaempferol [PMID 19367675, 25177032]; lipopolysaccharide [PMID 18197913, 18684396, 19024099, 21414310, 21419012, 21865704 and 4 more]; methyl methanesulfonate [PMID 23649840]; mevalonic acid [PMID 20359552]; naringin [PMID 22766066]; ochratoxin A [PMID 30904571]; oxalate [PMID 35072516]; ozone [PMID 23665308]; paraquat [PMID 25177032]; phorbol 13-acetate 12-myristate [PMID 24290472, 25590691]; platycodin D [PMID 25590691].
MUC5AC is affected by platycodin D3 [PMID 25590691]; pyrrolidine dithiocarbamate [PMID 34152691]; quercetin [PMID 19367675]; reactive oxygen species [PMID 10843967, 11919081]; simvastatin [PMID 20359552]; sodium arsenite [PMID 32201329]; tebuconazole [PMID 30458266]; tobramycin [PMID 21414310]; tyrphostin AG 1478 [PMID 10640773, 20971882, 22820758, 31944254]; zearalenone [PMID 24496642, 30904571].